# NagQ regulon

Organism: Ralstonia eutropha H16
Source: RegPrecise 3
Regulator type: Transcription factor
Regulation mode: repressor
Size: 6 genes in 2 operons
Method: comparative genomics reconstruction; positions are relative to the first gene's start codon

Regulated operons:
- nagQ. Site: AATACCA-(3)-AAAACCA at -308 (score -2.5). Genes: nagQ (H16_A0310): Transcriptional regulator of N-Acetylglucosamine utilization, GntR family.
- ptsI-nagE-omp1-nagA-nagB2. Site: TGGTTTT-(3)-TGGTATT at -101 (score 7.7). Genes: ptsI (H16_A0311): PTS system, glucose-specific IIA component (EC 2.7.1.69) / Phosphocarrier protein of PTS system / Phosphoenolpyruvate-protein phosphotransferase of PTS system (EC 2.7.3.9); nagE (H16_A0312): PTS system, N-acetylglucosamine-specific IIA component (EC 2.7.1.69) / PTS system, N-acetylglucosamine-specific IIB component (EC 2.7.1.69) / PTS system, N-acetylglucosamine-specific IIC component (EC 2.7.1.69); omp1 (H16_A0313): Outer membrane protein (porin); nagA (H16_A0314): N-acetylglucosamine-6-phosphate deacetylase (EC 3.5.1.25); nagB2 (H16_A0315): Glucosamine-6-phosphate deaminase [isomerizing], alternative (EC 3.5.99.6).

Biological process: N-acetylglucosamine utilization
Effector: N-acetylglucosamine
Regulator family: GntR/Others
Regulator locus tag: H16_A0310
Regulog: NagQ - Ralstonia
